4-hydroxyphenylacetate degradation in Acinetobacter baylyi ADP1
Subsystem of OptFlux repository model iAbaylyiV4, a genome-scale metabolic model of Acinetobacter baylyi ADP1. It holds 1 reaction and 3 genes.
The model file names no subsystems; reactions are grouped by the subsystem or pathway that their identifiers have in BiGG, VMH, KEGG or MetaCyc, so a group may be only a fragment of its pathway.

1. succinate-semialdehyde dehydrogenase (nad(p)+) (SUCCSEMIALDDEHYDROG-RXN)
   nadp + succinate semialdehyde + h2o <=> succinate + nadph  (cytosol)
   Genes: ACIAD_RS04425 or ACIAD_RS11530 or ACIAD_RS15585

Genes: ACIAD_RS04425, ACIAD_RS11530, ACIAD_RS15585